# The Fatty Acid Group Translocation (FAT) Family (TC 4.C.1)

Transporter Classification Database family. Class 4: Group Translocators; subclass 4.C: Acyl CoA ligase-coupled transporters.

The Fatty Acid Group Translocation (FAT) Family

The FAT family includes hundreds of sequenced homologues which include fatty acyl CoA ligases (fatty acyl CoA synthases), carnitine CoA ligases, and putative fatty acid transporters (Hirsch et al., 1998). Animals yeast and bacteria have numerous paralogues which may exhibit 2 or more regions of hydrophobicity that may be TMSs. These proteins may be over 600 residues long (Black & DiRusso, 2007). The proteins with 2-4 TMSs may be transporters, but those with none are not likely to be. While some of the eukaryotic members of the family have been shown to increase the uptake of long chain fatty acids when expressed in mammalian cells, a Mycobacterium tuberculosis homologue increases the rate of uptake of long chain fatty acids when expressed in E. coli. It is thought that these proteins catalyze and energize transport using a carrier or channel mechanism, trapping the fatty acids in the cell cytoplasm as a result of covalent modification by this esterification (Saier and Kollman, 1999; DiRusso & Black, 2004). Some of these proteins have TMSs, up to 5, with one at the N-terminus, and two sets of two putative TMSs in the middles of these proteins. These hydrophobic regions could either associate with the membrane or be TMSs.

Faergeman et al. (2001) have presented evidence that the fatty acyl-CoA synthetase functions as components of a fatty acid uniport systems in yeast by linking import and activation of exogenous fatty acids. Further, Zou et al. (2002) isolated FAT1 mutants of S. cerevisiae that are deficient for either transport or acyl-CoA synthetase activity. The yeast proteins function in concert with acyl-coenzyme A synthetase (ACSL; either Faa1p or Faa4p) in vectorial acylation, which couples the transport of exogenous fatty acids with activation to CoA thioesters. n-Hexadecane may cross the yeast cell plasm membrane in an energy-dependent manner with kinetics that follow saturation properties and exhibit a defined affinity for the cell transport system (Li et al. 2020).

Loss of acyl-CoA synthetase activity in yeast or animal cells results in greatly reduced fatty acid uptake activity, suggesting that uptake and CoA esterification are linked (Stuhlsatz-Krouper et al., 1998, 1999). If transport is coupled to thioesterification, these systems function by a group translocation mechanism termed 'vectorial acylation'. Steinberg et al. (2002) have noted that chronic leptin administration decreases fatty acid uptake and fatty acid transporter (FAT/CD36; TC #9.B.39) mRNA in rat skeletal muscle. FAT/CD36 is not homologous to members of the FAT family. Humans have 6 paralogues, FATP1 - 6 (Schwenk et al. 2010). However, lipophagy-derived fatty acids undergo extracellular efflux via lysosomal exocytosis (Cui et al. 2020). Liipophagy provides energy and essential building blocks for liver functions (Filali-Mouncef et al. 2021).

FadD of E. coli (4.C.1.1.4) is associated with the plasma membrane where it is hypothesized to transport or abstract fatty acids from the membrane concomitant with acylation of CoA to form thioesters. Hill and Angelmaier (1972) identified a mutant that had wild type acyl-CoA synthetase activities yet was unable to incorporate exogenous fatty acids into total lipids. They proposed that the affected gene product participates in the uptake of LCFAs and facilitates the diffusion of oleate through the cytoplasma membrane (DiRusso & Black, 2004). Involvement of FatP in transport is controversial (Jia et al., 2007).

The proposed group translocation reaction catalyzed by some FAT family members is:

Fatty acid (out) + Coenzymes A (in) + ATP (in) → Fatty acyl-CoA (in) + AMP (in) + P2 (in)